Pathway: L-valine biosynthesis
Organism: Gluconobacter oxydans (strain 621H) (Gluconobacter suboxydans)

Class: Amino-acid biosynthesis

Sub-pathway: L-valine from pyruvate
Step 2 of 4: Ketol-acid reductoisomerase (NADP(+)), gene ilvC (GOX1089), UniProt Q5FRY8, EC 1.1.1.86
  (2R)-2,3-dihydroxy-3-methylbutanoate + NADP(+) = (2S)-2-acetolactate + NADPH + H(+) [RHEA:22068]
  (2R,3R)-2,3-dihydroxy-3-methylpentanoate + NADP(+) = (S)-2-ethyl-2-hydroxy-3-oxobutanoate + NADPH + H(+) [RHEA:13493]
  Cofactors: Mg(2+)
  Function: Involved in the biosynthesis of branched-chain amino acids (BCAA). Catalyzes an alkyl-migration followed by a ketol-acid reduction of (S)-2-acetolactate (S2AL) to yield (R)-2,3-dihydroxy-isovalerate. In the isomerase reaction, S2AL is rearranged via a Mg-dependent methyl migration to produce 3-hydroxy-3-methyl-2-ketobutyrate (HMKB). In the reductase reaction, this 2-ketoacid undergoes a metal-dependent reduction by NADPH to yield (R)-2,3-dihydroxy-isovalerate.
  Evidence for the pathway: by sequence model
Step 3 of 4: Dihydroxy-acid dehydratase, gene ilvD (GOX2491), UniProt Q5FN26, EC 4.2.1.9
  (2R)-2,3-dihydroxy-3-methylbutanoate => 3-methyl-2-oxobutanoate + H2O [RHEA:24809]
  (2R,3R)-2,3-dihydroxy-3-methylpentanoate => (S)-3-methyl-2-oxopentanoate + H2O [RHEA:27694]
  Cofactors: [2Fe-2S] cluster, Mg(2+)
  Function: Functions in the biosynthesis of branched-chain amino acids. Catalyzes the dehydration of (2R,3R)-2,3-dihydroxy-3-methylpentanoate (2,3-dihydroxy-3-methylvalerate) into 2-oxo-3-methylpentanoate (2-oxo-3-methylvalerate) and of (2R)-2,3-dihydroxy-3-methylbutanoate (2,3-dihydroxyisovalerate) into 2-oxo-3-methylbutanoate (2-oxoisovalerate), the penultimate precursor to L-isoleucine and L-valine, respectively.
  Evidence for the pathway: by sequence model
